MNXR180508: 2C-methyl-D-erythritol-2,4-cyclodiphosphate Synthase

Reaction: CMP (MNXM1103302) + 2-C-methyl-D-erythritol 2,4-cyclic diphosphate (MNXM1168) = 2-Phospho-4-(Cytidine-5-diphosphate)-2-C-methyl-D-erythritol (MNXM481216)
Not balanced or not checked.
EC numbers: 4.6.1.12 (2-C-methyl-D-erythritol 2,4-cyclodiphosphate synthase)

The same reaction in each source database:
- ModelSEED rxn34020 (2C-methyl-D-erythritol-2,4-cyclodiphosphate Synthase; JM_Cre_418): 2-Phospho-4-(Cytidine-5-diphosphate)-2-C-methyl-D-erythritol = CMP + 2-C-methyl-D-erythritol2-4-cyclodiphosphate
